EC 6.3.4.23: formate--phosphoribosylaminoimidazolecarboxamide ligase

Reaction catalysed:
- 5-amino-1-(5-phospho-beta-D-ribosyl)imidazole-4-carboxamide + formate + ATP = 5-formamido-1-(5-phospho-D-ribosyl)imidazole-4-carboxamide + ADP + phosphate
Other names: 5-formaminoimidazole-4-carboxamide-1-beta-D-ribofuranosyl 5'-monophosphate synthetase; 5-formaminoimidazole-4-carboxamide ribonucleotide synthetase
Comments:
- This archaeal enzyme, characterized from the methanogen Methanocaldococcus jannaschii, catalyzes a step in the synthesis of purine nucleotides.
- It differs from the orthologous bacterial/eukaryotic enzymes, which utilize 10-formyltetrahydrofolate rather than formate and ATP. cf. EC 2.1.2.3.
Class: Ligases (EC 6.-.-.-) > Forming carbon-nitrogen bonds (EC 6.3.-.-) > Other carbon--nitrogen ligases (EC 6.3.4.-)
Rhea reactions: 5-amino-1-(5-phospho-beta-D-ribosyl)imidazole-4-carboxamide + formate + ATP = 5-formamido-1-(5-phospho-D-ribosyl)imidazole-4-carboxamide + ADP + phosphate (RHEA:24836)
Cofactors recorded on its proteins: Mg(2+) (37), Mn(2+) (37)
Pathways recorded on its proteins:
- Purine metabolism; IMP biosynthesis via de novo pathway; 5-formamido-1-(5-phospho-D-ribosyl)imidazole-4-carboxamide from 5-amino-1-(5-phospho-D-ribosyl)imidazole-4-carboxamide (formate route) (37)

Swiss-Prot proteins (37 in 36 organisms):
- Archaeoglobus fulgidus (strain ATCC 49558 / DSM 4304 / JCM 9628 / NBRC 100126 / VC-16): purP (O30123)
- Caldivirga maquilingensis (strain ATCC 700844 / DSM 13496 / JCM 10307 / IC-167): purP (A8M9J5)
- Cenarchaeum symbiosum (strain A): purP (A0RU67)
- Ignicoccus hospitalis (strain KIN4/I / DSM 18386 / JCM 14125): purP (A8A9M3)
- Korarchaeum cryptofilum (strain OPF8): purP (B1L3X7)
- Metallosphaera sedula (strain ATCC 51363 / DSM 5348 / JCM 9185 / NBRC 15509 / TH2): purP (A4YCP2)
- Methanobrevibacter smithii (strain ATCC 35061 / DSM 861 / OCM 144 / PS): purP (A5UKI3)
- Methanocaldococcus jannaschii (strain ATCC 43067 / DSM 2661 / JAL-1 / JCM 10045 / NBRC 100440) (Methanococcus jannaschii): purP (Q57600)
- Methanocella arvoryzae (strain DSM 22066 / NBRC 105507 / MRE50): purP (Q0W2C6)
- Methanococcoides burtonii (strain DSM 6242 / NBRC 107633 / OCM 468 / ACE-M): purP (Q12VJ6)
- Methanococcus aeolicus (strain ATCC BAA-1280 / DSM 17508 / OCM 812 / Nankai-3): purP (A6UWN1)
- Methanococcus maripaludis (strain C5 / ATCC BAA-1333): purP (A4FWE6)
- Methanococcus maripaludis (strain C6 / ATCC BAA-1332): purP (A9A9U0)
- Methanococcus maripaludis (strain C7 / ATCC BAA-1331): purP (A6VGV9)
- Methanococcus maripaludis (strain DSM 14266 / JCM 13030 / NBRC 101832 / S2 / LL): purP (Q6LXH8)
- Methanococcus vannielii (strain ATCC 35089 / DSM 1224 / JCM 13029 / OCM 148 / SB): purP (P14027)
- Methanopyrus kandleri (strain AV19 / DSM 6324 / JCM 9639 / NBRC 100938): purP (Q8TXS2)
- Methanosarcina acetivorans (strain ATCC 35395 / DSM 2834 / JCM 12185 / C2A): purP (Q8TU67)
- Methanosarcina barkeri (strain Fusaro / DSM 804): purP (Q46CU6)
- Methanosarcina mazei (strain ATCC BAA-159 / DSM 3647 / Goe1 / Go1 / JCM 11833 / OCM 88) (Methanosarcina frisia): purP1 (Q8PWT3), purP2 (Q8PT10)
- Methanosphaera stadtmanae (strain ATCC 43021 / DSM 3091 / JCM 11832 / MCB-3): purP (Q2NHH7)
- Methanothermobacter thermautotrophicus (strain ATCC 29096 / DSM 1053 / JCM 10044 / NBRC 100330 / Delta H) (Methanobacterium thermoautotrophicum): purP (O27269)
- Methanothrix thermoacetophila (strain DSM 6194 / JCM 14653 / NBRC 101360 / PT) (Methanosaeta thermophila): purP (A0B5K9)
- Nitrosopumilus maritimus (strain SCM1): purP (A9A1D3)
- Pyrobaculum aerophilum (strain ATCC 51768 / DSM 7523 / JCM 9630 / CIP 104966 / NBRC 100827 / IM2): purP (Q8ZYV1)
- Pyrobaculum arsenaticum (strain DSM 13514 / JCM 11321 / PZ6): purP (A4WN42)
- Pyrobaculum calidifontis (strain DSM 21063 / JCM 11548 / VA1): purP (A3MTB5)
- Pyrobaculum islandicum (strain DSM 4184 / JCM 9189 / GEO3): purP (A1RQP5)
- Pyrobaculum neutrophilum (strain DSM 2338 / JCM 9278 / NBRC 100436 / V24Sta) (Thermoproteus neutrophilus): purP (B1YBN2)
- Pyrococcus abyssi (strain GE5 / Orsay): purP (Q9V0I8)
- Pyrococcus furiosus (strain ATCC 43587 / DSM 3638 / JCM 8422 / Vc1): purP (Q8U0R7)
- Pyrococcus horikoshii (strain ATCC 700860 / DSM 12428 / JCM 9974 / NBRC 100139 / OT-3): purP (O59073)
- Saccharolobus solfataricus (strain ATCC 35092 / DSM 1617 / JCM 11322 / P2) (Sulfolobus solfataricus): purP (Q980P7)
- Sulfolobus acidocaldarius (strain ATCC 33909 / DSM 639 / JCM 8929 / NBRC 15157 / NCIMB 11770): purP (Q4JAU3)
- Sulfurisphaera tokodaii (strain DSM 16993 / JCM 10545 / NBRC 100140 / 7) (Sulfolobus tokodaii): purP (Q975Y9)
- Thermococcus kodakarensis (strain ATCC BAA-918 / JCM 12380 / KOD1) (Pyrococcus kodakaraensis (strain KOD1)): purP (Q5JFL8)
